CAD protein (gene CAD, UniProt P27708, HMDBP03298, locus 2p22-p21); also called Aspartate carbamoyltransferase, Dihydroorotase, Glutamine-dependent carbamoyl-phosphate synthase

Organism: Homo sapiens
EC: 6.3.5.5, 3.5.1.2, 6.3.4.16, 2.1.3.2, 3.5.2.3
Location: Cytoplasm
General function: Involved in hydrolase activity
Specific function: This protein is a "fusion" protein encoding four enzymatic activities of the pyrimidine pathway (GATase, CPSase, ATCase and DHOase).
Domains: CPSase_L_chain (PF00289), CPSase_L_D2 (PF02786), CPSase_L_D3 (PF02787), CPSase_sm_chain (PF00988), GATase (PF00117), MGS (PF02142), Amidohydro_1 (PF01979), OTCace (PF00185), OTCace_N (PF02729)

Reactions:
reaction R00575 (experimental data)
reaction R01397 (experimental data)
L-Dihydroorotic acid + Water = Ureidosuccinic acid (experimental data; R01993)

Pathways:
2-Hydroxyglutric Aciduria (D And L Form) (SMP00136); 4-Hydroxybutyric Aciduria/Succinic Semialdehyde Dehydrogenase Deficiency (SMP00243); Alanine, aspartate and glutamate metabolism (map00250); Aspartate Metabolism (SMP00067); Beta Ureidopropionase Deficiency (SMP00172); Canavan Disease (SMP00175); Dihydropyrimidinase Deficiency (SMP00178); Glutamate Metabolism (SMP00072); Homocarnosinosis (SMP00385); Hyperinsulinism-Hyperammonemia Syndrome (SMP00339); Hypoacetylaspartia (SMP00192); MNGIE (Mitochondrial Neurogastrointestinal Encephalopathy) (SMP00202); Pyrimidine metabolism (map00240); Pyrimidine metabolism (map00240); Succinic semialdehyde dehydrogenase deficiency (SMP00567); UMP biosynthesis via de novo pathway; UMP Synthase Deficiency (Orotic Aciduria) (SMP00219)

Associated metabolites:
Ureidosuccinic acid; L-Aspartic acid (PMID 17139284, 17016423); L-Glutamine (PMID 17139284, 17016423); Carbamoyl phosphate; Ammonia; L-Dihydroorotic acid; Cytidine triphosphate; L-Glutamic acid; Uridine triphosphate; 4,5-Dihydroorotic acid; Adenosine triphosphate; ADP; Phosphate; Famotidine; Water; Hydrogen carbonate; Carbamoyl

Gene Ontology:
Biological process: response to caffeine; drug metabolic process; organ regeneration; response to amine stimulus; glutamine metabolic process; female pregnancy; response to testosterone stimulus; carbamoyl phosphate biosynthetic process; glutamine catabolic process; pyrimidine nucleoside biosynthetic process; embryo development; protein autophosphorylation; peptidyl-threonine phosphorylation; 'de novo' pyrimidine nucleobase biosynthetic process; 'de novo' UMP biosynthetic process
Cellular component: cytosol; neuronal cell body; protein complex; nuclear matrix; terminal button
Function: aspartate carbamoyltransferase activity; hydrolase activity, acting on carbon-nitrogen (but not peptide) bonds, in cyclic amides; binding; adenyl nucleotide binding; amino acid binding; ligase activity, forming carbon-nitrogen bonds; ligase activity; atp binding; adenyl ribonucleotide binding; carboxylic acid binding; purine nucleoside binding; nucleoside binding; transferase activity; hydrolase activity, acting on carbon-nitrogen (but not peptide) bonds; hydrolase activity; catalytic activity; carbamoyl-phosphate synthase activity; carboxyl- or carbamoyltransferase activity; transferase activity, transferring one-carbon groups
Molecular function: protein kinase activity; identical protein binding; ATP binding; dihydroorotase activity; metal ion binding; carbamoyl-phosphate synthase (glutamine-hydrolyzing) activity; aspartate carbamoyltransferase activity; aspartate binding
Process: metabolic process; nitrogen compound metabolic process; pyrimidine base metabolic process; glutamine metabolic process; 'de novo' pyrimidine base biosynthetic process; pyrimidine base biosynthetic process; nucleobase metabolic process; glutamine family amino acid metabolic process; cellular aromatic compound metabolic process; cellular metabolic process; cellular amino acid and derivative metabolic process; cellular amino acid metabolic process

References:
PMID 15489334, PMID 19608861, PMID 18669648, PMID 19690332, PMID 18691976, PMID 19369195, PMID 17081983, PMID 18187866, PMID 19413330, PMID 16964243, PMID 16959974, PMID 8619816, PMID 1979741